MNXR143235: Mannose inositol phosphorylceramide synthase ceramide 3 24C (yeast specific)

Reaction: 100 GDP (MNXM1103285) + Mannose inositol phosphorylceramide ceramide 3 24C (yeast specific) (MNXM12212) = 100 GDP-alpha-D-mannose (MNXM1104188) + Inositol phosphorylceramide ceramide 3 24C (yeast specific) (MNXM11888)
Not balanced or not checked.
Compounds:
- GDP (MNXM1103285; chebi:58189), C10H12N5O11P2, charge -3, SMILES NC1=NC2=C(N=CN2[C@@H]2O[C@H](COP(=O)([O-])OP(=O)([O-])[O-])[C@@H](O)[C@H]2O)C(=O)N1
- Mannose inositol phosphorylceramide ceramide 3 24C (yeast specific) (MNXM12212; biggM:mipc324_SC)
- GDP-alpha-D-mannose (MNXM1104188; chebi:57527), C16H23N5O16P2, charge -2, SMILES NC1=NC2=C(N=CN2[C@@H]2O[C@H](COP(=O)([O-])OP(=O)([O-])O[C@H]3O[C@H](CO)[C@@H](O)[C@H](O)[C@@H]3O)[C@@H](O)[C@H]2O)C(=O)N1
- Inositol phosphorylceramide ceramide 3 24C (yeast specific) (MNXM11888; biggM:ipc324_SC)

The same reaction in each source database:
- BiGG MIPCS324_SC (Mannose inositol phosphorylceramide synthase ceramide 3 24C (yeast specific)): GDP C10H12N5O11P2 + H+ + 0.01 Mannose inositol phosphorylceramide  ceramide 3  24C   yeast specific C5400H10500N100O1800P100 = GDP-D-mannose + 0.01 Inositol phosphorylceramide  ceramide 3  24C   yeast specific C4800H9500N100O1300P100
